A compound

## Properties
  Formula: TiO2
  Exact mass: 79.9378
  Mol weight: 79.87

The compound described above: Titanium dioxide
KEGG compound C13409
Also called: Titania

## Comment
  Same as: D01931

## Cross-references
  CAS: 13463-67-7
  PubChem: 586151
  NIKKAJI: J95.266D
